Reaction: acyl phosphatidylglycerol hexadecanoyl + sn-glycero-3-phosphoethanolamine = 2-hexadecanoyl-sn-glycero-3-phosphoethanolamine + Phosphatidylglycerol dihexadecanoyl
Not balanced or not checked.

The same reaction in each source database:
- ModelSEED: 2-Acyl-sn-glycero-3-phosphoethanolamine (n-C16:0) + Phosphatidylglycerol dihexadecanoyl = Glycerophosphoethanolamine + acyl phosphatidylglycerol hexadecanoyl

Names: Lysophospholipase L2 (acyltransferase, 2-acyl-glycerophosphoethanolamine, n-C16:0); LPLIPAL2ATE160

Source identifiers: ModelSEED rxn08827
MetaNetX MNXR135869
